Transcription factor: NELFCD (negative elongation factor complex member C/D)
Species: Homo sapiens
Database: TRRUST v2
Content: regulatory links found by sentence-based text mining and checked by hand

Activated targets (1):
- CDKN1A (cyclin dependent kinase inhibitor 1A): PMID 20735431

Repressed targets (2):
- CCND1 (cyclin D1): PMID 20735431
- CTNNB1 (catenin beta 1): PMID 20735431
